Futalosine
KEGG compound C16999

[Properties]
Formula: C19H18N4O7
Exact mass: 414.1175
Mol weight: 414.37

[Reactions]
Futalosine + H2O <=> Dehypoxanthine futalosine + Hypoxanthine (R08587, EC 3.2.2.26)
6-Amino-6-deoxyfutalosine + H2O <=> Futalosine + Ammonia (R10695, EC 3.5.4.40)

[Pathways]
Ubiquinone and other terpenoid-quinone biosynthesis (map00130)
Metabolic pathways (map01100)
Biosynthesis of secondary metabolites (map01110)
Biosynthesis of cofactors (map01240)

[Modules]
Menaquinone biosynthesis, futalosine pathway (M00930)

[Cross-references]
PubChem: 96023485
NIKKAJI: J1.114.779H
